Automatic matches of the figure's words to Homo sapiens gene names (unchecked): HP, ABCG2, CD163

Caption: Therapeutic strategies are involved in heme metabolic pathway. strategies include extracellular and intracellular ways. Extracellular mechanisms mainly conclude scavenger proteins haptoglobin (Hp)/hemopexin (Hx) binding hemoglobin (Hb)/free heme respectively. Furthermore, albumin binds free heme inhibiting its proinflammatory effects. Hp-Hb complex binds to CD163 receptor expressed on the cell membrane, leading to endocytosis and degradation of the Hb and Hp complexes. It is noteworthy that CO binding Fe2+ in hemoproteins could prevent heme releasing. Heme-Hx complex is recognized by cell receptor CD91, delivering heme for catabolism by HO-1. The intracellular heme is degraded by HO-1. In addition, cellular heme levels could be excluded by heme efflux transporters FLVCR and Bcrp/Abcg2. Gene therapy and HO-1 inducers could regulate HO-1. HO-1 inducers contain natural (polyphenols) and synthetic (DMF) compounds. In addition, as the substrate of HO-1, hemin is a natural HO-1 inducer existing in human body. The labile ferrous iron released from heme catabolism is subsequently sequestered by ferritin, thus conferring cyto-protection against heme-Fe2+. The end products of HO-1 activity, namely BV/BR, and CO act as pharmacologic molecules. CO could be elevated by inhalation or through the use of CO-releasing molecules (CORMs). Additional therapy involving CO includes CO-binding hemoglobins. BV/BR treatment and BVR expression is also proposed as intervention strategies.
Paper: Heme Catabolic Pathway in Inflammation and Immune Disorders. Bing Wu, et al. Front Pharmacol. 2019;10:825. PMC6667928, F3
Pathway figure: Therapeutic strategies are involved in heme metabolic pathway
